Ligand: SC83288
Type: synthetic organic

Targets:
 (pIC50 8.1; plasmodium falciparum 3d7; PMID 28139658)
 (pIC50 8.2; plasmodium falciparum fcr3; PMID 28139658)
 (pIC50 8.5; plasmodium falciparum dd2; PMID 28139658)
 (pIC50 8.0; plasmodium falciparum 7g8; PMID 28139658)
 (pIC50 8.3; plasmodium falciparum k1; PMID 28139658)
 (pIC50 8.7; plasmodium falciparum nf54; PMID 28139658)